1D-myo-Inositol 1,4,5,6-tetrakisphosphate
KEGG compound C11555
Also called: D-myo-Inositol 1,4,5,6-tetrakisphosphate; Inositol 1,4,5,6-tetrakisphosphate

[Properties]
  Formula: C6H16O18P4
  Exact mass: 499.9287
  Mol weight: 500.08

[Reactions]
  ATP + D-myo-Inositol 1,4,5-trisphosphate <=> ADP + 1D-myo-Inositol 1,4,5,6-tetrakisphosphate (R05800, EC 2.7.1.151)
  ATP + 1D-myo-Inositol 1,4,5,6-tetrakisphosphate <=> ADP + 1D-myo-Inositol 1,3,4,5,6-pentakisphosphate (R05801, EC 2.7.1.151)

[Pathways]
  Inositol phosphate metabolism (map00562)
  Metabolic pathways (map01100)
  Phosphatidylinositol signaling system (map04070)

[Cross-references]
  CAS: 121010-58-0
  PubChem: 13722
  ChEBI: 16067
  PDB-CCD: I0P[PDBj]
  J-GLOBAL: J281.781K
